PRSS21: pathway-derived functional interactions
Reactome functional interaction network. Organism: Homo sapiens.

PRSS21 is acted on by [catalysis] GPLD1.